piperine biosynthesis (MetaCyc pathway; reactions matched in BKMS-react)

- piperidine N-piperoyltransferase (EC 2.3.1.145): (E,E)-piperoyl-CoA + piperidine = CoA + N-[(E,E)-piperoyl]-piperidine
   note: natural substrates
   ids: KEGG R03994; MetaCyc PIPERIDINE-N-PIPEROYLTRANSFERASE-RXN; BRENDA BR44006
Gene names in square brackets are Swiss-Prot proteins with that EC number.